Organism: Homo sapiens

Regulation collected from pathway and interaction resources:
- RELA+RELB complex represses transcription of [this gene product] [ExTRI, GEREDB, TRRUST; PMID 11597920, 12165860, 12706288, 12841583, 14576180, 14715080, 15517885, 15928807, 16310187, 16619263, 17975021, 19628766, 21541973, 24656569, 7822319, 8824277]
- RELB complex represses transcription of [this gene product] [ExTRI, GEREDB, TRRUST; PMID 11597920, 12165860, 12706288, 12841583, 14576180, 14715080, 15517885, 15928807, 16310187, 16619263, 17975021, 19628766, 21541973, 24656569, 7822319, 8824277]
- REL+RELA complex represses transcription of [this gene product] [ExTRI, GEREDB, TRRUST; PMID 11597920, 12165860, 12706288, 12841583, 14576180, 14715080, 15517885, 15928807, 16310187, 16619263, 17975021, 19628766, 21541973, 24656569, 7822319, 8824277]
- REL+RELB complex represses transcription of [this gene product] [ExTRI, GEREDB, TRRUST; PMID 11597920, 12165860, 12706288, 12841583, 14576180, 14715080, 15517885, 15928807, 16310187, 16619263, 17975021, 19628766, 21541973, 24656569, 7822319, 8824277]
- SP1 (Transcription factor Sp1) induces transcription of [this gene product] [ExTRI, FANTOM4, NTNU.Curated, RegNetwork, TRED, TRRUST, DoRothEA confidence A; PMID 10773882, 15661808, 16704988, 16928829, 17984071, 18430409, 20739403, 22347450, 23662037, 8864062, 8994183, 9353275]
- FOSB+JUN complex represses transcription of [this gene product] [ExTRI, GEREDB, TRRUST; PMID 11504717, 11597920, 12917209, 15327830, 16732317, 19585490, 20148354, 8798722, 9591784]
- FOSB+JUNB complex represses transcription of [this gene product] [ExTRI, GEREDB, TRRUST; PMID 11504717, 11597920, 12917209, 15327830, 16732317, 19585490, 20148354, 8798722, 9591784]
- FOSB+JUND complex represses transcription of [this gene product] [ExTRI, GEREDB, TRRUST; PMID 11504717, 11597920, 12917209, 15327830, 16732317, 19585490, 20148354, 8798722, 9591784]
- FOSL1+JUN complex represses transcription of [this gene product] [ExTRI, GEREDB, TRRUST; PMID 11504717, 11597920, 12917209, 15327830, 16732317, 19585490, 20148354, 8798722, 9591784]
- FOSL1+JUNB complex represses transcription of [this gene product] [ExTRI, GEREDB, TRRUST; PMID 11504717, 11597920, 12917209, 15327830, 16732317, 19585490, 20148354, 8798722, 9591784]
- FOSL1+JUND complex represses transcription of [this gene product] [ExTRI, GEREDB, TRRUST; PMID 11504717, 11597920, 12917209, 15327830, 16732317, 19585490, 20148354, 8798722, 9591784]
- FOSL2+JUN complex represses transcription of [this gene product] [ExTRI, GEREDB, TRRUST; PMID 11504717, 11597920, 12917209, 15327830, 16732317, 19585490, 20148354, 8798722, 9591784]
- FOSL2+JUNB complex represses transcription of [this gene product] [ExTRI, GEREDB, TRRUST; PMID 11504717, 11597920, 12917209, 15327830, 16732317, 19585490, 20148354, 8798722, 9591784]
- FOSL2+JUND complex represses transcription of [this gene product] [ExTRI, GEREDB, TRRUST; PMID 11504717, 11597920, 12917209, 15327830, 16732317, 19585490, 20148354, 8798722, 9591784]
- FOS+JUN complex represses transcription of [this gene product] [ExTRI, GEREDB, TRRUST; PMID 11504717, 11597920, 12917209, 15327830, 16732317, 19585490, 20148354, 8798722, 9591784]
- FOS+JUNB complex represses transcription of [this gene product] [ExTRI, GEREDB, TRRUST; PMID 11504717, 11597920, 12917209, 15327830, 16732317, 19585490, 20148354, 8798722, 9591784]
- FOS+JUND complex represses transcription of [this gene product] [ExTRI, GEREDB, TRRUST; PMID 11504717, 11597920, 12917209, 15327830, 16732317, 19585490, 20148354, 8798722, 9591784]
- JUN complex represses transcription of [this gene product] [ExTRI, GEREDB, TRRUST; PMID 11504717, 11597920, 12917209, 15327830, 16732317, 19585490, 20148354, 8798722, 9591784]
- JUNB complex represses transcription of [this gene product] [ExTRI, GEREDB, TRRUST; PMID 11504717, 11597920, 12917209, 15327830, 16732317, 19585490, 20148354, 8798722, 9591784]
- JUNB+JUND complex represses transcription of [this gene product] [ExTRI, GEREDB, TRRUST; PMID 11504717, 11597920, 12917209, 15327830, 16732317, 19585490, 20148354, 8798722, 9591784]
- JUND complex represses transcription of [this gene product] [ExTRI, GEREDB, TRRUST; PMID 11504717, 11597920, 12917209, 15327830, 16732317, 19585490, 20148354, 8798722, 9591784]
- JUN+JUNB complex represses transcription of [this gene product] [ExTRI, GEREDB, TRRUST; PMID 11504717, 11597920, 12917209, 15327830, 16732317, 19585490, 20148354, 8798722, 9591784]
- JUN+JUND complex represses transcription of [this gene product] [ExTRI, GEREDB, TRRUST; PMID 11504717, 11597920, 12917209, 15327830, 16732317, 19585490, 20148354, 8798722, 9591784]
- JUN (Transcription factor Jun) represses transcription of [this gene product] [ExTRI, GEREDB, TRRUST, DoRothEA confidence D; PMID 11504717, 12917209, 15327830, 16732317, 20148354, 8798722, 9591784, 9867253]
- E2F1 (Transcription factor E2F1) inhibits (majority of sources) or activates [this gene product] [DoRothEA-A, ExTRI, FANTOM4, GEREDB, HTRI, HTRIdb, NTNU.Curated, TFactS, TRRUST, DoRothEA confidence A; PMID 17178887, 21099103, 21099110, 21966451, 22508987]
- NCOA2 (Nuclear receptor coactivator 2) activates (majority of sources) or inhibits [this gene product] [ExTRI, GEREDB, TRRUST, DoRothEA confidence D; PMID 14662770, 16344550, 17079484, 18178153, 19305643]
- NFKB1 (Nuclear factor NF-kappa-B p105 subunit) represses transcription of [this gene product] [ExTRI, GEREDB, RegNetwork, TRED, TRRUST, DoRothEA confidence A; PMID 12165860, 14576180, 15517885, 16619263, 20159994]
- NKX3-1 (Homeobox protein Nkx-3.1) represses transcription of [this gene product] [ExTRI, GEREDB, GOA, SIGNOR, TRRUST, DoRothEA confidence D; PMID 16697957, 17202838, 18360715, 20363913, 23492366]
- RELA (Transcription factor p65) represses transcription of [this gene product] [ExTRI, GEREDB, RegNetwork, TRED, TRRUST, DoRothEA confidence A; PMID 14576180, 14715080, 15517885, 16619263, 24466341]
- MYC (Myc proto-oncogene protein) induces transcription of [this gene product] [ExTRI, FANTOM4, NTNU.Curated, DoRothEA confidence D; PMID 10551783, 12742828, 18623111, 21541973]
- NCOR2 (Nuclear receptor corepressor 2) induces transcription of [this gene product] [ExTRI, TRRUST; PMID 16373395, 19223455, 21720703, 22508987]
- TP53 (Cellular tumor antigen p53) represses transcription of [this gene product] [ExTRI, GEREDB, HTRI, HTRIdb, NTNU.Curated, DoRothEA confidence D; PMID 11504717, 17202838, 18084622, 18945670]
- CREB1 (Cyclic AMP-responsive element-binding protein 1) induces transcription of [this gene product] [ExTRI, NTNU.Curated, TRRUST, DoRothEA confidence D; PMID 15994978, 16088955, 21457548]
- ESR1 (Estrogen receptor) induces transcription of [this gene product] [ARACNe-GTEx, ExTRI, PAZAR, SIGNOR, TRRUST, DoRothEA confidence A; PMID 11000528, 22391641, 8299561]
- FOXO3 (Forkhead box protein O3) induces transcription of [this gene product] [DoRothEA-A, ExTRI, FANTOM4, HTRI, HTRIdb, TRRUST, DoRothEA confidence A; PMID 16061480, 17522055, 18687691]
- LEF1 (Lymphoid enhancer-binding factor 1) induces transcription of [this gene product] [ExTRI, NTNU.Curated, TFactS, TRRUST, DoRothEA confidence A; PMID 16474850, 16741972, 19351848]
- CTNNB1 (Catenin beta-1) induces transcription of [this gene product] [TFactS, TRRUST; PMID 16141201, 16474850]
- EGR1 (Early growth response protein 1) represses transcription of [this gene product] [ExTRI, PAZAR, RegNetwork, TRED, TRRUST, DoRothEA confidence A; PMID 12890669, 15517885]
- FOXA1 (Hepatocyte nuclear factor 3-alpha) represses transcription of [this gene product] [GEREDB, PAZAR, SIGNOR, DoRothEA confidence D; PMID 18178153, 24875621]
- HIF1A (Hypoxia-inducible factor 1-alpha) induces transcription of [this gene product] [TRRUST, DoRothEA confidence D; PMID 17426252, 21056661]
- HOXB13 (Homeobox protein Hox-B13) represses transcription of [this gene product] [ExTRI, RegNetwork, SIGNOR, TRED, DoRothEA confidence D; PMID 15604291, 21267402]
- MYB (Transcriptional activator Myb) induces transcription of [this gene product] [ExTRI, GEREDB, NTNU.Curated; PMID 12096342, 18945670]
- NCOA4 (Nuclear receptor coactivator 4) induces transcription of [this gene product] [TRRUST; PMID 16110473, 18156210]
- NCOR1 (Nuclear receptor corepressor 1) induces transcription of [this gene product] [ExTRI, TRRUST; PMID 16373395, 21720703]
- NR3C1 (Glucocorticoid receptor) induces transcription of [this gene product] [ExTRI, NTNU.Curated; PMID 11181525, 12742828]
- PURA (Transcriptional activator protein Pur-alpha) represses transcription of [this gene product] [DoRothEA-A, ExTRI, GEREDB, HTRI, HTRIdb, TRRUST, DoRothEA confidence A; PMID 18413735, 19790234]
- SREBF1 (Sterol regulatory element-binding protein 1) represses transcription of [this gene product] [GEREDB, TRRUST, DoRothEA confidence D; PMID 18245227, 20071336]
- STAT3 (Signal transducer and activator of transcription 3) induces transcription of [this gene product] [GEREDB, TRRUST, DoRothEA confidence D; PMID 17374439, 23906537]
- ZEB1 (Zinc finger E-box-binding homeobox 1) represses transcription of [this gene product] [ARACNe-GTEx, DoRothEA-A, ExTRI, HTRI, HTRIdb, NTNU.Curated, TRRUST, DoRothEA confidence A; PMID 19921427, 22391641]
- DAXX (Death domain-associated protein 6) represses transcription of [this gene product] [GOA; PMID 15572661]
- E2F4 (Transcription factor E2F4) induces transcription of [this gene product] [TRRUST, DoRothEA confidence D; PMID 22508987]
- ERG (Transcriptional regulator ERG) represses transcription of [this gene product] [GEREDB, IntAct, ReMap, DoRothEA confidence B; PMID 20478527]
- ETV1 (ETS translocation variant 1) induces transcription of [this gene product] [TRRUST, DoRothEA confidence D; PMID 17505060]
- FOXH1 (Forkhead box protein H1) represses transcription of [this gene product] [TRRUST, DoRothEA confidence D; PMID 16120611]
- FOXM1 (Forkhead box protein M1) induces transcription of [this gene product] [TRRUST, DoRothEA confidence D; PMID 24583551]
- FOXO1 (Forkhead box protein O1) represses transcription of [this gene product] [TRRUST, DoRothEA confidence D; PMID 19074551]
- FUS (RNA-binding protein FUS) induces transcription of [this gene product] [TRRUST; PMID 21909421]
- GATA2 (Endothelial transcription factor GATA-2) induces transcription of [this gene product] [ExTRI, NTNU.Curated, PAZAR, TRRUST, DoRothEA confidence A; PMID 24423874]
- HDAC1 (Histone deacetylase 1) represses transcription of [this gene product] [TRRUST; PMID 11971970]
- HEYL (Hairy/enhancer-of-split related with YRPW motif-like protein) represses transcription of [this gene product] [TRRUST, DoRothEA confidence D; PMID 21454491]
- KDM4B (Lysine-specific demethylase 4B) induces transcription of [this gene product] [TRRUST; PMID 23435229]
- KHDRBS1 (KH domain-containing, RNA-binding, signal transduction-associated protein 1) regulates transcription of [this gene product] [TRRUST; PMID 18273831]
- MED1 (Mediator of RNA polymerase II transcription subunit 1) induces transcription of [this gene product] [TRRUST; PMID 22102282]
- MEIS1 (Homeobox protein Meis1) induces transcription of [this gene product] [TRRUST, DoRothEA confidence D; PMID 25158280]
- NR4A1 (Nuclear receptor subfamily 4immunitygroup A member 1) induces transcription of [this gene product] [ExTRI, NTNU.Curated; PMID 22761936]
- NSD2 (Histone-lysine N-methyltransferase NSD2) induces transcription of [this gene product] [TRRUST; PMID 19481544]
- PA2G4 (Proliferation-associated protein 2G4) represses transcription of [this gene product] [TRRUST, DoRothEA confidence D; PMID 20159994]
- PHB1 (Prohibitin 1) represses transcription of [this gene product] [SIGNOR; PMID 16964284]
- PIAS2 (E3 SUMO-protein ligase PIAS2) induces transcription of [this gene product] [TRRUST; PMID 11117529]
- POU2F1 (POU domain, class 2, transcription factor 1) induces transcription of [this gene product] [TRRUST, DoRothEA confidence D; PMID 21387309]
- REST (RE1-silencing transcription factor) represses transcription of [this gene product] [TRRUST, DoRothEA confidence D; PMID 24163104]
- RUNX2 (Runt-related transcription factor 2) induces transcription of [this gene product] [TRRUST, DoRothEA confidence D; PMID 24648349]
- SNW1 (SNW domain-containing protein 1) induces transcription of [this gene product] [GOA; PMID 23566155]
- SOX9 (Transcription factor SOX-9) induces transcription of [this gene product] [ExTRI, GEREDB, NTNU.Curated, TRRUST, DoRothEA confidence D; PMID 17234760]
- SRF (Serum response factor) induces transcription of [this gene product] [ExTRI, NTNU.Curated; PMID 8864062]
- TAF1 (Transcription initiation factor TFIID subunit 1) induces transcription of [this gene product] [ExTRI, TRRUST; PMID 20181722]
- TWIST1 (Twist-related protein 1) induces transcription of [this gene product] [ExTRI, GEREDB, NTNU.Curated; PMID 19802001]
- URI1 (Unconventional prefoldin RPB5 interactor 1) represses transcription of [this gene product] [TRRUST; PMID 21730289]
- USF2 (Upstream stimulatory factor 2) induces transcription of [this gene product] [HTRI, HTRIdb, DoRothEA confidence D; PMID 15042619]
- VHL (von Hippel-Lindau disease tumor suppressor) induces transcription of [this gene product] [TRRUST; PMID 23961993]
- WT1 (Wilms tumor protein) represses transcription of [this gene product] [ExTRI, FANTOM4, TRRUST, DoRothEA confidence A; PMID 11299720]
- YBX1 (Y-box-binding protein 1) induces transcription of [this gene product] [ExTRI, TRRUST, DoRothEA confidence D; PMID 21652770]
- hsa-miR-124-3p targets the mRNA of [this gene product] [miRTarBase; PMID 22386953, 23069658]
- hsa-miR-185 targets the mRNA of [this gene product] [miRTarBase, ncRDeathDB; PMID 23417242, 25673182]
- hsa-miR-1246 targets the mRNA of [this gene product] [miRTarBase; PMID 34226586]
- hsa-miR-133a-5p targets the mRNA of [this gene product] [miRTarBase; PMID 31736422]
- hsa-miR-185-3p targets the mRNA of [this gene product] [ncRDeathDB; PMID 25673182]
- hsa-miR-200c targets the mRNA of [this gene product] [miRTarBase; PMID 36995683]
- hsa-miR-205-5p targets the mRNA of [this gene product] [miRTarBase; PMID 23571738]
- hsa-miR-34a targets the mRNA of [this gene product] [miRTarBase; PMID 23145211]
- hsa-miR-488;hsa-miR-488* targets the mRNA of [this gene product] [miRTarBase; PMID 21710544]
- hsa-miR-7-5p targets the mRNA of [this gene product] [miRTarBase; PMID 33118329]
- 10635 acts on [this gene product] [Guide2Pharma; PMID 2911578]
- Small molecules without a cited paper, each acts on [this gene product]: 10113978, 11556711, 119182, 132971, 15951529, 176870, 216239, 2375, 24872560, 259331, 2723601, 3005573, 30323, 3062316, 31703, 3397, 36314, 387447, 42890, 448537, 4493, 454216, 457193, 460612, 5284616, 5453, 5743, 5746, 5755, 5865, 5978, 60198, 60700, 60750, 60838, 6442177, 6446, 657181, 67171867, 6918992, 9444, 9935639 [CancerDrugsDB]
- CBR3-AS1 acts on [this gene product] [LncRNADisease; PMID 22264502]
- PRNCR1 acts on [this gene product] [ncRDeathDB; PMID 23948400]
- mdm2-as acts on [this gene product] [ncRDeathDB; PMID 19010821]
- Dephosphorylation at Ser83 by PTEN [SIGNOR; PMID 24480624]; PPP2R2B [SIGNOR; PMID 27858941]; PPP2R1A [SIGNOR; PMID 27858941]; PPP2CA [SIGNOR; PMID 27858941]
- Phosphorylation at Ser83 by CDK1 [HPRD, PhosphoSite, REACH, RLIMS-P, SIGNOR, Sparser, phosphoELM; PMID 17043241, 21782001, 21799006, 21820033, 22275373, 23321516, 24424504, 24480624, 25691442, 25704883, 25950519, 27450452, 28062857, 28415597, 32579110, 33869982, 33932081, 33994848]; CDK9 [PhosphoSite, REACH, RLIMS-P, SIGNOR, Sparser; PMID 20980437, 22275373, 23838532, 24424504, 24844355, 25704883, 25866551, 28062857, 32276264, 32579110, 33932081]; CDK5 [HPRD, PhosphoSite, REACH, SIGNOR, Sparser, phosphoELM; PMID 21799006, 24424504, 27917404, 30367578, 31395805, 31910742]; PPP2R2B [SIGNOR; PMID 27858941]
- Phosphorylation at Ser96 by CDK2 [PhosphoSite, REACH, Sparser; PMID 28408866, 31686397]; MTOR [PhosphoSite]
- Acetylation at Lys99 by KAT5 [HPRD; PMID 11994312]
- Acetylation at Lys101 by KAT5 [HPRD; PMID 11994312]; EP300 [HPRD; PMID 10779504]; KAT2B [HPRD; PMID 10779504]
- Acetylation at Lys102 by KAT5 [HPRD; PMID 11994312]
- Phosphorylation at Ser208 by AKT1 [HPRD, KEA; PMID 11404460]
- Phosphorylation at Ser215 by AKT1 [BEL-Large-Corpus, HPRD, KEA, PhosphoSite, REACH, SIGNOR, phosphoELM; PMID 11156376, 11404460, 17470458, 18349820]; PIM1 [PhosphoSite, REACH, SIGNOR, Sparser; PMID 22986532, 24424504, 34697370]; PDK1 [HPRD, PhosphoSite, phosphoELM]
- Phosphorylation at Tyr225 by FER [PhosphoSite, SIGNOR; PMID 23906537]
- Phosphorylation at Ser260 by AKT1 [KEA; PMID 11156376, 11404460]
- Phosphorylation at Tyr269 by TNK2 [PhosphoSite, REACH, RLIMS-P, SIGNOR, Sparser; PMID 20383201, 20623637, 22168167, 22566699, 23424109, 23597703, 25347744, 25699576, 25950519, 26546517, 26814148, 28055971, 30228349, 31819114, 33495411]
- Phosphorylation at Thr282 by AURKA [PhosphoSite, SIGNOR; PMID 20713353]
- Phosphorylation at Ser293 by AURKA [PhosphoSite, SIGNOR; PMID 20713353]
- Phosphorylation at Ser310 by CDK1 [PhosphoSite, REACH, RLIMS-P, Sparser; PMID 25691442, 26573794, 28062857, 32579110]; CDK5 [PhosphoSite, REACH, RLIMS-P, Sparser; PMID 25691442, 25851605]; CDK11B [PhosphoSite, REACH, RLIMS-P, SIGNOR; PMID 17698582, 21820033]; CCND3 [PhosphoSite, REACH, RLIMS-P, SIGNOR; PMID 17698582, 21820033]; CDK11A [SIGNOR; PMID 17698582]
- Phosphorylation at Tyr365 by TNK2 [PhosphoSite, REACH, RLIMS-P, SIGNOR; PMID 17494760, 25347744, 25950519]
- Phosphorylation at Ser516 by CDK7 [HPRD, PhosphoSite, REACH, SIGNOR, Sparser, phosphoELM; PMID 21157430, 21820033, 24424504, 25943391, 28638477]; MAPK1 [HPRD, KEA, PhosphoSite, SIGNOR, phosphoELM; PMID 10318905, 18511414]; CCNH [SIGNOR; PMID 21157430]; GTF2H2C+2 [SIGNOR; PMID 21157430]; GTF2H3 [SIGNOR; PMID 21157430]; GTF2H2 [SIGNOR; PMID 21157430]; ERCC3 [SIGNOR; PMID 21157430]; GTF2H5 [SIGNOR; PMID 21157430]; GTF2H1 [SIGNOR; PMID 21157430]; GTF2H4 [SIGNOR; PMID 21157430]; MNAT1 [SIGNOR; PMID 21157430]; ERCC2 [SIGNOR; PMID 21157430]; CDK1 [PhosphoSite, REACH, RLIMS-P, Sparser; PMID 23321516]; MAPK3 [HPRD, PhosphoSite, phosphoELM]
- Phosphorylation at Tyr535 by SRC [PhosphoSite, REACH, RLIMS-P, SIGNOR, Sparser; PMID 17525795, 19117998, 20383201, 20570899, 21318111, 21512132, 21886458, 21956655, 24868554, 24948875, 25133482, 25547388, 25950519, 26829214, 28144231, 30228349, 33777765]; EPHA3 [REACH, SIGNOR, Sparser; PMID 20570899, 23752182]; TNK2 [PhosphoSite, REACH, Sparser; PMID 21318111, 30228349]
- Phosphorylation at Tyr552 by EPHA3 [REACH, SIGNOR; PMID 20570899, 23752182]
- Phosphorylation at Ser579 by PAK6 [PhosphoSite, REACH, SIGNOR, Sparser; PMID 23132866, 24204982, 25152898, 28007610, 30217566]; PRKCA [PhosphoSite]
- Acetylation at Lys631 by KAT5 [HPRD; PMID 11994312]
- Acetylation at Lys633 by KAT5 [HPRD; PMID 11994312]
- Acetylation at Lys634 by KAT5 [HPRD; PMID 11994312]
- Phosphorylation at Ser651 by MAPK8 [HPRD, NCI-PID, PhosphoSite, REACH, Sparser, phosphoELM; PMID 16282370, 21512132, 21820033, 24424504]; MAPK14 [HPRD, NCI-PID, PhosphoSite, RLIMS-P, Sparser, phosphoELM; PMID 16282370, 21820033, 24424504]; MAPK3 [HPRD, PhosphoSite, phosphoELM]
- Phosphorylation at Ser792 by AKT1 [BEL-Large-Corpus, HPRD, KEA, PhosphoSite, REACH, SIGNOR, phosphoELM; PMID 11156376, 11404460, 18349820]; PDK1 [HPRD, PhosphoSite, phosphoELM]
- Phosphorylation at Thr851 by PIM1 [PhosphoSite]
- Binding partners, no direction known: AKR1C2 [Cui2007, Wang]; AP2A1 [Cui2007, Wang]; APPL1 [CancerCellMap, Cui2007, NetPath, Wang; PMID 12621049]; ATF2 [CancerCellMap, HPRD, NetPath; PMID 9920921, 11518798]; BAG1 [BioGRID, CancerCellMap, Cui2007, DIP, HINT, HPRD, NetPath, SPIKE, Wang; PMID 11278763, 9565586, 14517289, 16713569]; CAV1 [BioGRID, CancerCellMap, Cui2007, DIP, HPRD, Lit-BM-17, NetPath, SPIKE, Wang; PMID 38289986, 11278309, 16713569]; CCND1 [BioGRID, CancerCellMap, DIP, HINT, HPRD, NetPath, SPIKE, Wang; PMID 10344732, 16461912, 11328859, 15558026, 16713569]; CCND3 [NetPath, Wang; PMID 17698582]; CCNE1 [CancerCellMap, HPRD, NetPath, SPIKE, Wang; PMID 10953010, 16713569]; CCNH [CancerCellMap, DIP, HPRD, NetPath, SPIKE, Wang; PMID 10734072]; CDC25A [HPRD, NetPath; PMID 19013180]; CDC25B [HPRD, NetPath, SPIKE, Wang; PMID 12569365, 16713569]; CDC37 [CancerCellMap, Cui2007, HPRD, NetPath, SPIKE, Wang; PMID 11085988, 16713569]; CLTC [Cui2007, Wang]; COL17A1 [Cui2007, Wang]; COX5B [CancerCellMap, Cui2007, HPRD, Lit-BM-17, NetPath, SPIKE, Wang; PMID 11719263, 16713569]; CTDSP2 [HPRD, Lit-BM-17, SPIKE; PMID 16724108]; DAP3 [HPRD, SPIKE; PMID 10903152, 16713569]; DCAF6 [HPRD, Lit-BM-17; PMID 15784617]; DVL1 [Cui2007, Wang]; EFCAB6 [HPRD, NetPath; PMID 12612053]; EPPK1 [Cui2007, Wang]; EPS8 [Cui2007, Wang]; ERG [BioGRID, HINT, IntAct; PMID 20478527, 22531786, 22722839]; ETV5 [CancerCellMap, Cui2007, HPRD, NetPath, SPIKE, Wang; PMID 8798622, 11509567]; FLNA [CancerCellMap, Cui2007, DIP, HINT, HPRD, Lit-BM-17, NetPath, SPIKE, Wang; PMID 12682292, 11043577, 16713569]; FZD2 [Cui2007, Wang]; GAB2 [Cui2007, Wang]; GRIP1 [Cui2007, HPRD, Wang; PMID 10607837]; GTF2F1 [CancerCellMap, Cui2007, DIP, HINT, HPRD, NetPath, SPIKE, Wang; PMID 9238003, 20541699, 16713569]
- Binding partners, no direction known: GTF2F2 [CancerCellMap, Cui2007, HPRD, NetPath, SPIKE, Wang; PMID 9238003, 16713569]; HIF1A [HINT, HPRD, InnateDB, SPIKE; PMID 17011549, 17426252, 22865883]; HK3 [KEGG]; HMGB1 [HPRD, SPIKE; PMID 11748221, 9671457, 16713569]; HSPA4 [BioGRID, NetPath; PMID 36773708, 14517289]; IARS1 [HPRD, NetPath; PMID 10669760]; IDE [HPRD, SPIKE; PMID 8051160, 16713569]; IFI16 [HPRD, SPIKE; PMID 16494870]; IL6ST [CancerCellMap, Cui2007, HPRD, NetPath, SPIKE, Wang; PMID 15129430, 10930412]; JMJD1C [HPRD, IntAct, Lit-BM-17, SPIKE; PMID 17353003]; KIF1A [HPRD, Lit-BM-17; PMID 15604093, 24722188]; KMT2A [HINT, IntAct; PMID 22722839, 33640491]; KPNB1 [Cui2007, Wang]; MAGEA11 [BioGRID, HINT, Lit-BM-17, NetPath; PMID 18212060, 15684378, 19828458, 21730049, 23172223, 24722188]; MED1 [HINT, HPRD, SPIKE; PMID 12218053, 33640491, 16713569]; MED14 [HPRD, SPIKE; PMID 12218053, 16713569]; MNAT1 [CancerCellMap, NetPath; PMID 10734072]; MYBBP1A [HPRD, SPIKE; PMID 10607837, 11779876, 16713569]; NCOA1 [BioGRID, CancerCellMap, HINT, HPRD, LMPID, Lit-BM-17, MPPI, NetPath, SPIKE, Wang; PMID 12163482, 10601285, 10567563, 10731636, 15256534, 17353003, 23975195, 12612084, 11078741, 9192902, 9482670, 15923603, 18780293, 16713569]; NFKB1 [HPRD, SPIKE; PMID 8798655, 16713569]; NISCH [HPRD, SPIKE; PMID 15028622, 16713569]; NONO [HPRD, NetPath, SPIKE; PMID 12810069, 16713569]; PARP1 [InnateDB, NetPath; PMID 17011549, 15640154]; PATZ1 [CancerCellMap, Cui2007, NetPath, Wang; PMID 11719514]; PAX6 [HINT, Lit-BM-17; PMID 19790232, 21935435]; PELP1 [HPRD, NetPath, Wang; PMID 12415108, 15466214, 17192406]; PIAS1 [CancerCellMap, Cui2007, HPRD, Lit-BM-17, NetPath, SPIKE, Wang; PMID 10628744, 11877418, 12177000, 11117529, 25552417]; PIAS3 [CancerCellMap, Cui2007, HPRD, NetPath, SPIKE, Wang; PMID 11071847]; PLAGL1 [Cui2007, SPIKE, Wang; PMID 10669760]; PNRC1 [CancerCellMap, HPRD, NetPath; PMID 10894149, 10428808]
- Binding partners, no direction known: POU2F1 [Cui2007, HPRD, NetPath, SPIKE, Wang; PMID 10480874, 11096094, 16713569]; POU2F2 [CancerCellMap, Cui2007, Wang; PMID 11096094]; PPP1CA [BioGRID, NetPath; PMID 26847655, 28062857, 19622840]; PRMT1 [Cui2007, HPRD, NetPath, SPIKE, Wang; PMID 11050077]; PRPF6 [CancerCellMap, HPRD, SPIKE; PMID 12039962, 16713569]; PSMC3IP [CancerCellMap, Cui2007, HPRD, NetPath, Wang; PMID 11739747, 19325002]; PXN [Cui2007, HPRD, NetPath, SPIKE, Wang; PMID 12941817, 11518799]; RAC3 [CancerCellMap, Cui2007, HPRD, NetPath, SPIKE, Wang; PMID 11747336, 16713569]; RACK1 [HPRD, Lit-BM-17, NetPath, SPIKE, Wang; PMID 12958311, 16713569]; RAD54L2 [Cui2007, HINT, HPRD, Lit-BM-17, NetPath, SPIKE, Wang; PMID 16212558, 19692572, 10961928, 12058073, 11923464]; RAD9A [HPRD, Lit-BM-17, SPIKE; PMID 14966297, 16713569]; RANBP9 [CancerCellMap, Cui2007, HINT, HPRD, Lit-BM-17, NetPath, SPIKE, Wang; PMID 12361945, 16595702, 16713569]; RB1 [BioGRID, CancerCellMap, HINT, HPRD, Lit-BM-17, NetPath, SPIKE, Wang; PMID 9813067, 967514, 9675141, 16964284, 16713569]; RBAK [HPRD, NetPath; PMID 14664718]; RBX1 [Cui2007, Wang]; RNF4 [CancerCellMap, Cui2007, HINT, HPRD, Lit-BM-17, NetPath, SPIKE, Wang; PMID 11719514, 10617653, 9710597, 16713569]; RUNX1 [Cui2007, HPRD, NetPath, SPIKE, Wang; PMID 10521447]; RUNX2 [CancerCellMap, Cui2007, HPRD, NetPath, SPIKE, Wang; PMID 10521447, 19389811]; SART3 [HPRD, SPIKE; PMID 15031286, 16713569]; SF1 [SPIKE, Wang; PMID 11518799]; SH2B2 [KEGG]; SLC25A4 [Cui2007, HPRD, NetPath, SPIKE, Wang; PMID 12039962, 16713569]; SMAD1 [HPRD, IntAct, Lit-BM-17, SPIKE; PMID 17183365, 23734213]; SMAD6 [Cui2007, Wang]; SMARCE1 [BioGRID, HINT, NetPath; PMID 15743818, 18559499]; SP1 [BioGRID, CancerCellMap, Cui2007, HPRD, NetPath, SPIKE, Wang; PMID 15661808, 17984071, 10809237, 9535906]; SPDEF [CancerCellMap, Cui2007, HPRD, NetPath, SPIKE, Wang; PMID 10625666]; SPOP [HINT, Lit-BM-17; PMID 19762545, 24508459, 25274033, 30244836, 33158056]; SRY [CancerCellMap, Cui2007, HPRD, Lit-BM-17, NetPath, SPIKE, Wang; PMID 11585838, 16713569]; SUMO1 [HPRD, IntAct; PMID 12177000, 21242980]
- Binding partners, no direction known: TGIF1 [CancerCellMap, Cui2007, HPRD, Wang; PMID 11682623]; TLE5 [CancerCellMap, Cui2007, HPRD, Lit-BM-17, NetPath, SPIKE, Wang; PMID 11416139, 16713569]; TMF1 [CancerCellMap, Cui2007, DIP, HPRD, Lit-BM-17, NetPath, SPIKE, Wang; PMID 10428808, 12165860]; TNIP1 [Cui2007, Wang]; TSG101 [HPRD, SPIKE; PMID 10508170, 16713569]; UBE3A [BioGRID, CancerCellMap, Cui2007, DIP, HINT, HPRD, NetPath, Wang; PMID 16254014, 9891052, 27903893, 36109631]; UXT [Cui2007, HINT, HPRD, Lit-BM-17, NetPath, SPIKE, Wang; PMID 11854421, 23961993, 21730289, 16713569]; WNT1 [Cui2007, Wang]; WNT2 [Cui2007, Wang]; XRCC5 [HPRD, NetPath; PMID 15640154]; XRCC6 [HPRD, NetPath; PMID 15640154]; ZMIZ2 [Lit-BM-17, NetPath; PMID 16051670]

Intercellular roles and location: adhesion, cell adhesion, cell surface, extracellular, intracellular, plasma membrane, receptor, transmembrane
SIGNOR pathways: Prostate Cancer
NetPath pathways: Alpha6 Beta4 Integrin; [this gene product] ([this gene product]); Interleukin-6 (IL-6); Transforming growth factor beta (TGF-beta) receptor
SignaLink pathways: Nuclear hormone receptor

Target: AR (part 2 of 2)
Identifier: P10275
Protein name: Androgen receptor